Organism: Bacillus subtilis 168
Source: DBTBS 4.1

Genes; Synonyms; Direction; Genome position; function, COG ID and conserved groups, where given
feuA; -; 182370..183323; COG0614P
feuB; -; 181347..182351; COG0609P
feuC; -; 180344..181354; COG0609P
ybbA; -; 179595..180347; COG2819R
Operon evidence: Genome analysis; downstream genes are on the opposite strand
Reference: Baichoo N, et al. (2002)
Comments:
Binding factor
Regulation; Location; Absolute position; Binding seq.(cis-element); Experimental evidence
Fur; Negative; -11:+39; 183323..183372; CTATAATTCCAATTGATAATAGTTATCAATTGAACAGGAGGCTCTATAGA
Baichoo N, et al. (2002): FT Ollinger J, et al. (2006): DB SDS-PAGE
SigA; Promoter; -45:+8; 183354..183406; GGAATTTGTCCATGGTGTTATATCTGTTCATTCTCTATAATTCCAATTGATAA
Fuangthong M & Helmann JD (2003): PE
SigA; Promoter; -50:+10; 183349..183408; CAGGAATTTGTCCATGGTGTTATATCTGTTCATTCTCTATAATTCCAATTGATAATAGTT
Gaballa A, et al. (2007): PE
YbbB; Positive; -70:-30; 183388..183428; GGAGATTGTCCATGATAAATCAGGAATTTGTCCATGGTGTT
Gaballa A, et al. (2007): GS FT DB
Terminator sequence; Absolute position; Position from stop codon; Free energy [kcal/mol]
Downstream of
AAAAACCGCTCAACCCTATGAGCGGTTTTTTTATGCCTTC >>>>>>> <<<<<<<
ybbA

Regulated operon: feuABC-ybbA
